enabled by nr3c2 Drer
GO-CAM causal activity model. Organism: Danio rerio.
Gene products: nr3c1, nr3c2

Activities:
1. activity of nr3c2 [mutant phenotype: PMID 31246274]
   is causally upstream of or within cellular response to cortisol stimulus [mutant phenotype: PMID 31246274]

2. activity of nr3c1 [mutant phenotype: PMID 31246274]
   is causally upstream of or within cellular response to cortisol stimulus [mutant phenotype: PMID 31246274]